Text mining of the figure suggests these Homo sapiens genes: NFKB1, SIRT1, PRKAA1, PRKAA2, PRKAB1, PRKAB2, PRKAG1, PRKAG2, PRKAG3, AKT1, AKT2, AKT3, SLC2A4

Caption: The possible mechanism for the effect of Nigella sativa in preventing disease by targeting the AMPK pathway. Abbreviations: ACC; Acetyl-CoA carboxylase, PPAR; Peroxisome Proliferator-Activated Receptor, SIRT1; Sirtuin1, NF-kB; nuclear factor kappa-light-chain-enhancer of activated B, AMPK; AMP-activated protein kinase, mTOR; mammalian target of rapamycin, PGC-1; Proliferator-Activated Receptor-Gamma Coactivator-1, ROS; Reactive oxygen species, VSMCs; Vascular Smooth Muscle Cell, AKT; protein kinase B, GLUT-4; Glucose transporter type 4, NS; Nigella sativa
Paper: A comprehensive insight into potential roles of Nigella sativa on diseases by targeting AMP-activated protein kinase: a review. Omid Mohammad Tavakoli-Rouzbehani, et al. Daru. 2020 Dec;28(2):779-787. PMC7704809, F2
Pathway figure: Comprehensive insight into potential roles of Nigella sativa on diseases by targeting AMP-activated protein kinase: a review
